Organism: Homo sapiens

Receptors in cell-cell communication lists:
- IL17A (Interleukin-17A): listed by HPMR (via LIANA); most lists have ligand and receptor the other way round

Ligand: IL17RA
Protein name: Interleukin-17 receptor A